Bpi (MGI:MGI:3045315)
GO-CAM causal activity model. Organism: Mus musculus.

Other statements:
- Bpi (located in cytoplasm (part of granulocyte; part of bone marrow)) [direct assay: PMID 15590754]